1,3-dihexadecanoyl-2-(9Z-octadecenoyl)glycerol (cpd40626) in ModelSEED biochemistry

formula C53H100O6, charge 0; SMILES CCCCCCCC/C=C\CCCCCCCC(=O)OC(COC(=O)CCCCCCCCCCCCCCC)COC(=O)CCCCCCCCCCCCCCC; InChIKey FDCOHGHEADZEGF-QPLCGJKRSA-N

Synonyms: 1,3-bis(hexadecanoyloxy)propan-2-yl (9Z)-octadec-9-enoate; 1,3-bis(palmitoyloxy)propan-2-yl (9Z)-octadec-9-enoate; 1-Hexadecanoyl-2-(9Z-octadecenoyl)-3-hexadecanoyl-glycerol; 1-Palmitoyl-2-oleoyl-3-palmitoyl-glycerol; TAG(16:0/18:1/16:0); TAG(50:1); TG(16:0/18:1(omega-9)/16:0); TG(16:0/18:1/16:0)

ChEBI 75688

Formed in:
- Palmitoyl-CoA + 1-Hexadecanoyl-2-(9Z-octadecenoyl)-sn-glycerol <=> CoA + 1,3-dihexadecanoyl-2-(9Z-octadecenoyl)glycerol (rxn50790)
Consumed in:
- H2O + 1,3-dihexadecanoyl-2-(9Z-octadecenoyl)glycerol => H+ + Palmitate + 2-(9Z-octadecenoyl)-3-hexadecanoyl-sn-glycerol (rxn51218)
- H2O + 1,3-dihexadecanoyl-2-(9Z-octadecenoyl)glycerol => H+ + Palmitate + 1-hexadecanoyl-2-(9Z-octadecenoyl)glycerol (rxn51289)
- H2O + 1,3-dihexadecanoyl-2-(9Z-octadecenoyl)glycerol => H+ + Oleate + 1,3-dihexadecanoylglycerol (rxn51290)